Organism: Bradyrhizobium sp. (strain ORS 278)

Member: Bifunctional protein FolD, gene folD (BRADO0277), UniProt A4YK09, EC 1.5.1.5, 3.5.4.9
  (6R)-5,10-methylene-5,6,7,8-tetrahydrofolate + NADP(+) = (6R)-5,10-methenyltetrahydrofolate + NADPH [RHEA:22812]
  (6R)-5,10-methenyltetrahydrofolate + H2O = (6R)-10-formyltetrahydrofolate + H(+) [RHEA:23700]
  Evidence for the pathway: by sequence model
Member: Serine hydroxymethyltransferase, gene glyA (BRADO4430), UniProt A4YW97, EC 2.1.2.1
  (6R)-5,10-methylene-5,6,7,8-tetrahydrofolate + glycine + H2O = (6S)-5,6,7,8-tetrahydrofolate + L-serine [RHEA:15481]
  Cofactors: pyridoxal 5'-phosphate
  Location: Cytoplasm
  Evidence for the pathway: by sequence model

Pathway: tetrahydrofolate interconversion (one-carbon metabolism) in Bradyrhizobium sp. (strain ORS 278).
